imidazoleacetate 4-monooxygenase
EC 1.14.13.5
Class: Oxidoreductases > Acting on paired donors, with incorporation or reduction of molecular oxygen > With NADH or NADPH as one donor, and incorporation of one atom of oxygen into the other donor
Systematic name: 4-imidazoleacetate,NADH:oxygen oxidoreductase (5-hydroxylating)
Also called: imidazoleacetic hydroxylase; imidazoleacetate hydroxylase; imidazoleacetic monooxygenase

## Reaction
- 4-imidazoleacetate + NADH + H+ + O2 = 5-hydroxy-4-imidazoleacetate + NAD+ + H2O

## Reactions in KEGG
- Imidazole-4-acetate + Oxygen + NADH + H+ <=> 4-Imidazolone-5-acetate + NAD+ + H2O (R04066)

## Substrates
- 4-imidazoleacetate; NADH; H+; O2

## Products
- 5-hydroxy-4-imidazoleacetate; NAD+; H2O

## Pathways
- Histidine metabolism (map00340)
- Metabolic pathways (map01100)

## Comment
- A flavoprotein (FAD).

## History
- EC 1.14.13.5 created 1965 as EC 1.14.1.5, transferred 1972 to EC 1.14.13.5

## References
- Maki Y et al. Studies on monooxygenases. II. Crystallization and some properties of imidazole acetate monooxygenase. J Biol Chem 244:2942-50 (1969) PMID:5772468
